MNXR131376: acylphosphatase

Reaction: p-Nitrobenzoyl phosphate + H2O = 4-nitrobenzoate + phosphate
Not balanced or not checked.
EC numbers: 3.6.1.7 (acylphosphatase)

The same reaction in each source database:
- SABIO-RK 12497: H2O + p-Nitrobenzoyl phosphate = Phosphate + p-Nitrobenzoate
